A compound

[Reactions]
- Acyl phosphate + D-Hexose <=> Carboxylate + this compound (R03841, EC 2.7.1.61)

The compound described above: D-Hexose phosphate
KEGG compound C02672

[Comment]
- Generic compound in reaction hierarchy

[Cross-references]
- PubChem: 5643
- ChEBI: 15965
